Data on one enzyme class from the literature (BRENDA) (part 7 of 9)
Reaction: ATP + (deoxyribonucleotide)n-3'-hydroxyl + 5'-phospho-(deoxyribonucleotide)m = (deoxyribonucleotide)n+m + AMP + diphosphate
Substrates and products in Aeropyrum pernix: ADP + (deoxyribonucleotide)n + (deoxyribonucleotide)m -> AMP + phosphate + (deoxyribonucleotide)n+m (activity with ADP is slightly lower than with ATP) [Jeon 2003]; ATP + (deoxyribonucleotide)n + (deoxyribonucleotide)m -> AMP + diphosphate + (deoxyribonucleotide)n+m (the enzyme is inactive when ATP was substituted by AMP or NAD+) [Jeon 2003]
Metals and ions in Aeropyrum pernix: Ca2+ (the enzyme requires Mg2+ or Mn2+ for activity, Ca2+ or Co2+ are less effective) [Jeon 2003]; Co2+ (the enzyme requires Mg2+ or Mn2+ for activity, Ca2+ or Co2+ are less effective) [Jeon 2003]; KCl (optimum concentration: 5 mM) [Jeon 2003]; Mg2+ (optimal concentration: 15 mM, the enzyme requires Mg2+ or Mn2+ for activity, Ca2+ or Co2+ are less effective) [Jeon 2003]; Mn2+ (optimal concentration: 7.5 mM, the enzyme requires Mg2+ or Mn2+ for activity, Ca2+ or Co2+ are less effective) [Jeon 2003]
Inhibitors (-) in Aeropyrum pernix: KCl (100 mM, approximately 70% inhibition) [Jeon 2003]; NaCl (100 mM, approximately 70% inhibition) [Jeon 2003]; NH4Cl (100 mM, approximately 70% inhibition) [Jeon 2003]
Variants in Aeropyrum pernix: F115A (the ApeLig gene is originally annotated as a protein of 619 amino acids, with a calculated mass of 69196.2 Da. Later it was reannotated as a protein of 602 amino acids (67747.6 Da), in which 17 amino acids are truncated from the N-terminus of the originally annotated protein. The authors of this reference refer to the 619 amino acid protein containing the mutation at position F132. According to the UniProt numbering the position of this mutation is 115. Surface plasmon resonance analyses reveals that the F132A mutant does not interact with an immobilized subunit of the proliferating cell nuclear antigen (which is known as a DNA sliding clamp that acts as a platform for the assembly of enzymes involved in DNA replication and repair). No stimulation of the ligation activity of the F132A protein by the proliferating cell nuclear antigen can be detected in vitro. These results indicate that the phenylalanine, which is located the predicted proliferating cell nuclear antigen-binding region in the ligase, has a critical role for the physical and functional interaction with proliferating cell nuclear antigen) [Kiyonari 2007]
Subunits in Aeropyrum pernix: monomer (1 * 69000, SDS-PAGE) [Jeon 2003]; monomer (1 * 69196, the authors refer to the protein of 619 amino acids that is later reannotated as a protein of 602 amino acids (67747.6 Da), calculated from sequence) [Jeon 2003]
Molecular weight in Aeropyrum pernix: 69000 Da (1 * 69000, SDS-PAGE) [Jeon 2003]; 69196 Da (1 * 69196, the authors refer to the protein of 619 amino acids that is later reannotated as a protein of 602 amino acids (67747.6 Da), calculated from sequence) [Jeon 2003]; 70000 Da (gel filtration) [Jeon 2003]
pH optimum in Aeropyrum pernix: 7.5 (optimum for nick-closing activity) [Jeon 2003]
pH range in Aeropyrum pernix: 7-8.2 (80% of maximal activity is observed between pH 7.0 and 8.2) [Jeon 2003]
Temperature optimum in Aeropyrum pernix: 70 °C (optimum for nick-closing activity is above 70°C) [Jeon 2003]
Temperature range in Aeropyrum pernix: 65-80 °C (in the nick-closing assay, the recombinant ligase shows more than 80% activity in the temperature range 65-80°C. Ligase activity declines at temperatures below 35°C. A drastic decrease in activity is observed between 80 and 90°C) [Jeon 2003]
Thermal stability in Aeropyrum pernix: 100 °C (stable for 60 min, half-life: 25 min) [Jeon 2003]
Cloning in Aeropyrum pernix: expression in Escherichia coli [Kiyonari 2007, Jeon 2003]
Natural substrates and products in Neisseria meningitidis: ATP + (deoxyribonucleotide)20 + (deoxyribonucleotide)20 -> AMP + diphosphate + (deoxyribonucleotide)40 (sealing of a single nick in a 20mer DNA duplex, ADL is specific for nicked DNA and is not able to catalyze blunt end joining) [Magnet 2004]
Metals and ions in Neisseria meningitidis: Ca2+ (approx. 10% of activity with Mg2+) [Magnet 2004]; Co2+ (approx. 12% of activity with Mg2+) [Magnet 2004]; Mg2+ (absolutely required for activity, maximal activity at 2 mM) [Magnet 2004]; Mn2+ (approx. 20% of activity with Mg2+) [Magnet 2004]; Ni2+ (approx. 18% of activity with Mg2+) [Magnet 2004]
KM in Neisseria meningitidis: 0.000029 mM for (deoxyribonucleotide)20 (25°C, pH 7.5) [Magnet 2004]; 0.0004 mM for ATP (25°C, pH 7.5) [Magnet 2004]
kcat in Neisseria meningitidis: 0.0018 s-1 for (deoxyribonucleotide)20 (25°C, pH 7.5) [Magnet 2004]
Subunits in Neisseria meningitidis: monomer (1 * 31548, deduced from nucleotide sequence) [Magnet 2004]; monomer (1 * 31873, mass spectroscopy) [Magnet 2004]
Molecular weight in Neisseria meningitidis: 31000-32000 Da (analytical ultracentrifugation) [Magnet 2004]; 31540 Da (gel filtration after preincubation with Mg2+ and diphosphate) [Magnet 2004]; 31548 Da (1 * 31548, deduced from nucleotide sequence) [Magnet 2004]; 31873 Da (1 * 31873, mass spectroscopy) [Magnet 2004]
Cloning in Neisseria meningitidis: expression in Escherichia coli [Magnet 2004]
Purification in Neisseria meningitidis: recombinant his-tagged ADL, nickel-affinity chromatography [Magnet 2004]
Natural substrates and products in Methanothermobacter thermautotrophicus: ATP + (deoxyribonucleotide)n + (deoxyribonucleotide)m -> AMP + diphosphate + (deoxyribonucleotide)m+n [Sriskanda 2000]
Substrates and products in Methanothermobacter thermautotrophicus: ATP + (deoxyribonucleotide)n + (deoxyribonucleotide)m -> AMP + diphosphate + (deoxyribonucleotide)m+n (strandjoining on a singly nicked DNA in the presence of a divalent cation and ATP) [Sriskanda 2000]; dATP + (deoxyribonucleotide)n + (deoxyribonucleotide)m -> dAMP + diphosphate + (deoxyribonucleotide)m+n (strandjoining on a singly nicked DNA in the presence of a divalent cation and dATP, approx. 10% of activity with ATP) [Sriskanda 2000]
Metals and ions in Methanothermobacter thermautotrophicus: Co2+ (10 mM, divalent cation required for activity) [Sriskanda 2000]; Mg2+ (10 mM, divalent cation required for activity) [Sriskanda 2000]; Mn2+ (10 mM, divalent cation required for activity) [Sriskanda 2000]
Inhibitors (-) in Methanothermobacter thermautotrophicus: ammonium sulfate (10 mM, 60% inhibition) [Sriskanda 2000]; KCl (50 mM, 70% inhibition) [Sriskanda 2000]; NaCl (50 mM, 75% inhibition, 80 mM, 90% inhibition) [Sriskanda 2000]
KM in Methanothermobacter thermautotrophicus: 0.0011 mM for ATP (60°C, pH 7.5) [Sriskanda 2000]; 0.0016 mM for dATP (60°C, pH 7.5) [Sriskanda 2000]
Variants in Methanothermobacter thermautotrophicus: D253A (mutant DNA ligase reacts with ATP to form the covalent intermediate, but is unable to catalyze the full ligation reaction) [Sriskanda 2000]; K251A (no DNA ligase-adenylate formation and no nick-joining) [Sriskanda 2000]
Subunits in Methanothermobacter thermautotrophicus: monomer (1 * 68000, SDS-PAGE) [Sriskanda 2000]
Molecular weight in Methanothermobacter thermautotrophicus: 68000 Da (zonal velocity sedimentation) [Sriskanda 2000]
pH optimum in Methanothermobacter thermautotrophicus: 7.5-8.8 [Sriskanda 2000]
pH range in Methanothermobacter thermautotrophicus: 6.5-9 (approx. 20% of maximal activity at pH 6.5, approx. 90% of maximal activity at pH 9.0) [Sriskanda 2000]
Temperature optimum in Methanothermobacter thermautotrophicus: 60 °C [Sriskanda 2000]
Temperature range in Methanothermobacter thermautotrophicus: 22-80 °C (almost no activity at 22°C, approx. 25% of maximal activity at 40°C and 70°C) [Sriskanda 2000]
Cloning in Methanothermobacter thermautotrophicus: expression in Escherichia coli [Sriskanda 2000]
Purification in Methanothermobacter thermautotrophicus: recombinant Mth ligase [Sriskanda 2000]
Substrates and products in Thermococcus sp.: ATP + (deoxyribonucleotide)n + (deoxyribonucleotide)m LigTh1519 is capable of ligating the cohesive ends and single-strand breaks in double-stranded DNA with ATP as cofactor; products: AMP + diphosphate + (deoxyribonucleotide)m+n [Smagin 2008]; ATP + (deoxyribonucleotide)n + (deoxyribonucleotide)m -> AMP + diphosphate + (deoxyribonucleotide)n+m [Bezsudnova 2009]
Cofactors in Thermococcus sp.: ATP [Smagin 2008, Bezsudnova 2009]
Metals and ions in Thermococcus sp.: Mg2+ optimum concentration at 50 mM [Smagin 2008]; Na+ optimum concentration at 100 mM [Smagin 2008]
Molecular weight in Thermococcus sp.: 63000 SDS-PAGE [Smagin 2008]
Temperature optimum in Thermococcus sp.: 65 70 [Smagin 2008]
Crystal structure in Thermococcus sp.: hanging drop vapor diffusion method, using 35% (v/v) tacsimate pH 7.0 as a precipitant [Bezsudnova 2009]; results of a crystallographic study of the ATP-dependent DNA ligase from Thermococcus sp. 1519 with all three domains (N-terminal DNA-binding domain (DBD), an adenylation domain (AdD) and a C-terminal OB-fold domain (OBD)) are reported [Thermococcus sp.Petrova 2012]
Cloning in Thermococcus sp.: expressed in Escherichia coli strain DLT1270/pRARE [Smagin 2008]; expressed in Escherichia coli DLT1270/pRARE-2 cells [Bezsudnova 2009]
Purification in Thermococcus sp.: Ni-NTA column chromatography [Smagin 2008]; Ni-Sepharose column chromatography, Mono beads Q column chromatography, and Superdex 200 gel filtration [Bezsudnova 2009]
Application in Thermococcus sp.: molecular biology LihTh1519 may be used for basic and applied researches in molecular biology and genetic engineering [Smagin 2008]
Temperature Range [°C] in Thermococcus sp.: 50 75 the enzyme remains active at 50-75°C or higher [Smagin 2008]
Temperature Stability [°C] in Thermococcus sp.: 80 more than 50% Lig1519 activity is preserved after incubation of the enzyme at 80°C for 30 min [Smagin 2008]
pH Optimum in Thermococcus sp.: 7 10.5 [Smagin 2008]
Natural substrates and products in Crithidia fasciculata: ATP + (deoxyribonucleotide)n + (deoxyribonucleotide)m -> AMP + diphosphate + (deoxyribonucleotide)m+n (possible role of the ligase in regulating minicircle replication) [Sinha 2006]
Substrates and products in Crithidia fasciculata: ATP + (deoxyribonucleotide)n + (deoxyribonucleotide)m -> AMP + diphosphate + (deoxyribonucleotide)n+m (joins oligo(rA) annealed to poly(dT) with 250fold lower efficiency than it joins oligo(dT) annealed to poly(dA), ligates blunt-ended DNA fragments in the presence of 15% polyethylene glycol 80000) [Brown 1992]; ATP + (deoxyribonucleotide)n + (deoxyribonucleotide)m -> AMP + diphosphate + (deoxyribonucleotide)m+n (the kinetoplast-specific DNA ligase is proposed to be involved in the repair of gaps in the newly synthesized minicircles) [Sinha 2004]
Metals and ions in Crithidia fasciculata: Mg2+ (required) [Brown 1992]
Inhibitors (-) in Crithidia fasciculata: K+ (50 mM, 50% inhibition) [Brown 1992]; NEM [Brown 1992]
Ki in Crithidia fasciculata: 50 mM for K+ [Brown 1992]
KM in Crithidia fasciculata: 0.00034 mM for ATP [Brown 1992]
Localisation in Crithidia fasciculata: kinetoplast (LIG k alpha localizes to the kinetoplast primarily in cells that have completed mitosis and contain either a dividing kinetoplast or two newly divided kinetoplasts. The ligase is present on both faces of the kDNA disk and at a high level in the kinetoflagellar zone of the mitochondrial matrix) [Sinha 2006]; mitochondrion [Sinha 2006, Sinha 2004]; kinetoplast [Sinha 2004]
Source tissue in Crithidia fasciculata: cell culture (LIG k alpha localizes to the kinetoplast primarily in cells that have completed mitosis and contain either a dividing kinetoplast or two newly divided kinetoplasts. The ligase is present on both faces of the kDNA disk and at a high level in the kinetoflagellar zone of the mitochondrial matrix. LIG k alpha transcript levels are maximal during the phase when cells contain two nuclei) [Sinha 2006]
Subunits in Crithidia fasciculata: monomer (x * 80000, SDS-PAGE) [Brown 1992]
Molecular weight in Crithidia fasciculata: 80000 Da (gel filtration, glycerol density gradient sedimentation) [Brown 1992]
Cloning in Crithidia fasciculata: expression of hemagglutinin-tagged DNA ligase in Crithidia fasciculata [Sinha 2004]
Purification in Crithidia fasciculata: DNA ligase I [Brown 1992]; partial, hemagglutinin-tagged DNA ligase [Sinha 2004]
Natural substrates and products in Saccharolobus shibatae: ATP + (deoxyribonucleotide)n + (deoxyribonucleotide)m -> AMP + diphosphate + (deoxyribonucleotide)m+n [Lai 2002]
Substrates and products in Saccharolobus shibatae: dATP + (deoxyribonucleotide)n + (deoxyribonucleotide)m -> dAMP + diphosphate + (deoxyribonucleotide)m+n (very low activity) [Lai 2002]
Metals and ions in Saccharolobus shibatae: Ca2+ (divalent cation required for activity, most effectiv cation together with Mg2+ for native DNA ligase, maximal activity at 5 mM) [Lai 2002]; Mg2+ (divalent cation required for activity, most effectiv cation together with Ca2+ for native DNA ligase, maximal activity at 5 mM) [Lai 2002]; Mn2+ (divalent cation required for activity, most effectiv cation for recombinant DNA ligase, 10times higher efficiency than with Mg2+, maximal activity at 2-5 mM) [Lai 2002]
Inhibitors (-) in Saccharolobus shibatae: KCl (100 mM, 85% inhibition, not inhibited below 50 mM) [Lai 2002]; NaCl (100 mM, 85% inhibition, not inhibited below 50 mM) [Lai 2002]
KM in Saccharolobus shibatae: 0.034 mM for ATP (65°C, pH 6.5, recombinant DNA-ligase, in the presence of 1mM ATP and 5 mM Mn2+) [Lai 2002]
Subunits in Saccharolobus shibatae: monomer (1 * 67647, deduced from nucleotide sequence) [Lai 2002]
Molecular weight in Saccharolobus shibatae: 62000 Da (gel filtration) [Lai 2002]; 67647 Da (1 * 67647, deduced from nucleotide sequence) [Lai 2002]
pH optimum in Saccharolobus shibatae: 6-7 [Lai 2002]
Temperature optimum in Saccharolobus shibatae: 60-80 °C [Lai 2002]
Temperature range in Saccharolobus shibatae: 45-90 °C [Lai 2002]
pI in Saccharolobus shibatae: 5.86 (deduced from nucleotide sequence) [Lai 2002]
Thermal stability in Saccharolobus shibatae: 80 °C (15% loss of activity after 5 h) [Lai 2002]; 85 °C (29% loss of activity after 5 h) [Lai 2002]; 90 °C (50% loss of activity after approx. 10 min) [Lai 2002]
Cloning in Saccharolobus shibatae: expression in Escherichia coli [Lai 2002]
Purification in Saccharolobus shibatae: purification of recombinant DNA ligase, partially purification of native DNA ligase [Lai 2002]
Substrates and products in Paramecium bursaria chlorella virus: ATP + (deoxyribonucleotide)n + (deoxyribonucleotide)m -> AMP + diphosphate + (deoxyribonucleotide)n+m [Samai 2012]
Metals and ions in Paramecium bursaria chlorella virus: Mg2+ 10 mM, standard reaction condition [Samai 2012]
Variants in Paramecium bursaria chlorella virus: CDELTA1 mutant with deleted C-terminal five amino acids: mutant shows 34% the specific activity of wild-type. Preformed Lig-AMP in vivo: 71% of total enzyme (wild-type: 70%), preformed Lig-AMP in vitro: 8% of total enzyme (wild-type: 21%) [Samai 2012]; CDELTA2 mutant with deleted C-terminal five amino acids: mutant shows 6% the specific activity of wild-type. Preformed Lig-AMP in vivo: 80% of total enzyme (wild-type: 70%), preformed Lig-AMP in vitro: 1.1% of total enzyme (wild-type: 21%) [Samai 2012]; CDELTA3 mutant with deleted C-terminal five amino acids: mutant shows 2% the specific activity of wild-type. Preformed Lig-AMP in vivo: 67% of total enzyme (wild-type: 70%), preformed Lig-AMP in vitro: 1.3% of total enzyme (wild-type: 21%) [Samai 2012]; CDELTA4 mutant with deleted C-terminal five amino acids: mutant shows 1% the specific activity of wild-type. Preformed Lig-AMP in vivo: 18% of total enzyme (wild-type: 70%), preformed Lig-AMP in vitro: 0.8% of total enzyme (wild-type: 21%) [Samai 2012]; CDELTA5 mutant with deleted C-terminal five amino acids: mutant shows 1% the specific activity of wild-type and is poorly responsive to ATP. Preformed Lig-AMP in vivo: 7% of total enzyme (wild-type: 70%), preformed Lig-AMP in vitro: 0.5% of total enzyme (wild-type: 21%) [Samai 2012]; D297A preformed Lig-AMP in vivo: 76% of total enzyme (wild-type: 70%), preformed Lig-AMP in vitro: 2.9% of total enzyme (wild-type: 21%) [Samai 2012]; D297E preformed Lig-AMP in vivo: 74% of total enzyme (wild-type: 70%), preformed Lig-AMP in vitro: 1.8% of total enzyme (wild-type: 21%) [Samai 2012]; D297N preformed Lig-AMP in vivo: 60% of total enzyme (wild-type: 70%), preformed Lig-AMP in vitro: 2.8% of total enzyme (wild-type: 21%) [Samai 2012]; R293A preformed Lig-AMP in vivo: 52% of total enzyme (wild-type: 70%), preformed Lig-AMP in vitro: 1.9% of total enzyme (wild-type: 21%) [Samai 2012]; R293K preformed Lig-AMP in vivo: 70% of total enzyme (wild-type: 70%), preformed Lig-AMP in vitro: 3.4% of total enzyme (wild-type: 21%) [Samai 2012]; R293Q preformed Lig-AMP in vivo: 48% of total enzyme (wild-type: 70%), preformed Lig-AMP in vitro: 3.8% of total enzyme (wild-type: 21%) [Samai 2012]
Temperature optimum in Paramecium bursaria chlorella virus: 22 assay at [Samai 2012]
Cloning in Paramecium bursaria chlorella virus: expressed in Escherichia coli as a His-tagged fusion protein [Samai 2012]
Purification in Paramecium bursaria chlorella virus: using Ni-NTA chromatography [Samai 2012]
KM (mM) in Paramecium bursaria chlorella virus: 0.1 1 ATP pH 7.5, 22°C, wild-type, Vmax: 1.1/sec [Samai 2012]
pH Optimum in Paramecium bursaria chlorella virus: 7.5 assay at [Samai 2012]
Natural substrates and products in Saccharolobus solfataricus: ATP + (deoxyribonucleotide)n-3'-hydroxyl + 5'-phospho-(deoxyribonucleotide)m -> (deoxyribonucleotide)n+m + AMP + diphosphate [Cannone 2015]; ATP + [DNA ligase]-L-lysine -> [DNA ligase]-N6-(5'-adenylyl)-L-lysine + diphosphate [Cannone 2015]
Substrates and products in Saccharolobus solfataricus: ATP + (deoxyribonucleotide)n + (deoxyribonucleotide)m -> AMP + diphosphate + (deoxyribonucleotide)m+n [Pascal 2008]
Cofactors in Saccharolobus solfataricus: ATP [Pascal 2008]
Activators (+) in Saccharolobus solfataricus: the enzyme interacts with the proliferating cell nuclear antigen heterotrimer [Pascal 2006]; proliferating cell nuclear antigen [Cannone 2015]
Crystal structure in Saccharolobus solfataricus: in complex with the AMP-DNA reaction intermediate [Pascal 2008]; hanging-drop vapor diffusion, crystal structures in conjunction with solution structures of these proteins based on small-angle X-ray scattering. In the absence of nicked DNA, the Sulfolobus solfataricus DNA ligase has an open, extended conformation. When complexed with heterotrimeric proliferating cell nuclear antigen, the DNA ligase binds to the proliferating cell nuclear antigen 3 subunit and ligase retain an open, extended conformation [Pascal 2006]
Cloning in Saccharolobus solfataricus: expression in Escherichia coli [Pascal 2006]; expressed in Escherichia coli Rosetta (DE3) cells [Cannone 2015]
Purification in Saccharolobus solfataricus: HisTrap column chromatography, and Superose 10/300 gel filtration [Cannone 2015]
Substrates and products in Plasmodium falciparum: ATP + (deoxyribonucleotide)n + (deoxyribonucleotide)m -> AMP + diphosphate + (deoxyribonucleotide)n+m (PfLigI is able to join RNA-DNA substrates only when the RNA sequence is upstream of the nick. Slight activity with dATP. No activity with NAD+, UTP, CTP and GTP. Slight activity with dATP. No activity with NAD+, UTP, CTP or GTP) [Buguliskis 2007]; ATP + nicked DNA -> AMP + diphosphate + ? [Buguliskis 2007]
Metals and ions in Plasmodium falciparum: Ca2+ (enzyme can utilize Ca2+ as cofactor) [Buguliskis 2007]; Mg2+ (maximal activation at 0.6 mM) [Buguliskis 2007]; Mn2+ (maximal activation at 6 mM) [Buguliskis 2007]
Inhibitors (-) in Plasmodium falciparum: KCl (30 mM, more than 60% reduction in product formation) [Buguliskis 2007]; NaCl (above 20 mM, more than 60% reduction in product formation) [Buguliskis 2007]
KM in Plasmodium falciparum: 0.0000026 mM for nicked DNA (37°C, pH 8.5) [Buguliskis 2007]
kcat in Plasmodium falciparum: 0.0023 s-1 for nicked DNA (37°C, pH 8.5) [Buguliskis 2007]
pH optimum in Plasmodium falciparum: 8.5 [Buguliskis 2007]
pH range in Plasmodium falciparum: 7.5-9.5 (pH 7.5: about 40% of maximal activity, pH 9.5: about 40% of maximal activity) [Buguliskis 2007]
Temperature optimum in Plasmodium falciparum: 37 °C [Buguliskis 2007]
Temperature range in Plasmodium falciparum: 25-40 °C (about 50% of maximal activity at 25°C and at 40°C) [Buguliskis 2007]
Substrates and products in Deinococcus radiodurans: ATP + (deoxyribonucleotide)n + (deoxyribonucleotide)m -> AMP + diphosphate + (deoxyribonucleotide)m+n [Le 2008]
Cofactors in Deinococcus radiodurans: ATP (dependent on) [Le 2008]
Metals and ions in Deinococcus radiodurans: Mg2+ (optimum concentration at 5 mM) [Le 2008]
Activators (+) in Deinococcus radiodurans: DRB0098 protein (DNA ligase activity of LigB is severalfold stimulated by PprA in the presence of the recombinant DRB0098 protein) [Kota 2010]; PprA protein (DNA ligase activity of LigB is severalfold stimulated by PprA in the presence of the recombinant DRB0098 protein) [Kota 2010]
Function in Deinococcus radiodurans: malfunction (a drB0100 gene deletion mutant exhibits a nearly 2-log cycle reduction in growth rate when exposed to a 10000 Gray dose of gamma-radiation and a significant loss in mitomycin C and methylmethane sulfonate tolerance as compared to the wild type) [Kota 2010]; physiological function (the LigB operon components contribute to radiation resistance and double-strand break repair in Deinococcus radiodurans) [Kota 2010]
pH optimum in Deinococcus radiodurans: 7 [Le 2008]
Temperature optimum in Deinococcus radiodurans: 60 °C [Le 2008]
Thermal stability in Deinococcus radiodurans: 100 °C (the half-life of heat inactivation at 100°C is about 5 min) [Le 2008]
Cloning in Deinococcus radiodurans: expressed in Escherichia coli [Le 2008]
Natural substrates and products in Enterobacteria phage T3: ATP + (deoxyribonucleotide)n + (deoxyribonucleotide)m -> AMP + diphosphate + (deoxyribonucleotide)m+n [Cai 2004]; dATP + (deoxyribonucleotide)n + (deoxyribonucleotide)m -> dAMP + diphosphate + (deoxyribonucleotide)m+n [Cai 2004]
Metals and ions in Enterobacteria phage T3: Ca2+ (5 mM, increases activity 9fold) [Cai 2004]; Mg2+ (5 mM, increases activity 9fold) [Cai 2004]; Mn2+ (5 mM, increases activity 7fold) [Cai 2004]; NaCl (promotes enzyme activity, optimal concentration: 300 mM) [Cai 2004]
Inhibitors (-) in Enterobacteria phage T3: ATP (2 mM 50% inhibition) [Cai 2004]
KM in Enterobacteria phage T3: 0.0144 mM for ATP (ligation of cohesive DNA) [Cai 2004]
pH optimum in Enterobacteria phage T3: 8 [Cai 2004]
pH range in Enterobacteria phage T3: 6.5-8.5 (pH 6.5: about 80% of maximal activity, pH 8.5: about 85% of maximal activity) [Cai 2004]
Temperature optimum in Enterobacteria phage T3: 8 °C [Cai 2004]
pI in Enterobacteria phage T3: 5.14 (calculation from amino acid sequence) [Cai 2004]
Cloning in Enterobacteria phage T3: expression in Escherichia coli, polyhistidine-tagged enzyme [Cai 2004]
Purification in Enterobacteria phage T3: recombinant polyhistidine-tagged enzyme [Cai 2004]
Cofactors in Hyperthermus butylicus: ADP [Kim 2013]; ATP [Kim 2013]; GTP [Kim 2013]; enzyme shows a broad nucleotide cofactor specificity [Kim 2013]
Metals and ions in Hyperthermus butylicus: Mg2+ (required) [Kim 2013]; Mn2+ (required) [Kim 2013]
Molecular weight in Hyperthermus butylicus: 68000 Da (SDS-PAGE) [Kim 2013]
pH optimum in Hyperthermus butylicus: 8 [Kim 2013]
Temperature optimum in Hyperthermus butylicus: 75 °C [Kim 2013]
Thermal stability in Hyperthermus butylicus: 94 °C (Hbu DNA ligase exhibits about 50% of the original activity for 2.3 h at temperatures up to 94 °C) [Kim 2013]; 99 °C (Hbu DNA ligase exhibtis a 1.7 h half life at 99 °C) [Kim 2013]
Cloning in Hyperthermus butylicus: Hbu DNA ligase gene is expressed under control of the T7lac promoter of pTARG in Escherichia coli BL21-Codon-Plus(DE3)-RIL [Kim 2013]
Purification in Hyperthermus butylicus: purified using the IMPACTTM-CN system (intein-mediated purification with an affinity chitin-binding tag) and cation-ion (Arg-tag) chromatography [Kim 2013]
Natural substrates and products in Psychromonas sp. SP041: ATP + (deoxyribonucleotide)n-3'-hydroxyl + 5'-phospho-(deoxyribonucleotide)m -> (deoxyribonucleotide)n+m + AMP + diphosphate [Williamson 2014a]; ATP + [DNA ligase]-L-lysine -> [DNA ligase]-N6-(5'-adenylyl)-L-lysine + diphosphate [Williamson 2014a]
Substrates and products in Psychromonas sp. SP041: ATP + (nicked double-stranded DNA)n + (nicked double-stranded DNA)m -> AMP + diphosphate + (nicked double-stranded DNA)n+m [Williamson 2014a]; in addition to sealing a singly nicked fully matched double-stranded DNA substrate, the enzyme is also able to ligate a cohesive-ended double-stranded break and a single nick with a 1 base pair mismatch at the 3'-OH position of the nick, albeit with reduced efficiency. Ligation of a blunt-end double-stranded break and a 1 nucleotide gapped substrate is also detected when enzyme concentrations and extended incubation times are used; however, no activity is seen with a nonphosphorylated 5'-nicked strand or single-stranded DNA [Williamson 2014a]
Metals and ions in Psychromonas sp. SP041: Mg2+ (MgCl2 is required for enzyme activity, with an optimal concentration between 1 and 5 mM) [Williamson 2014a]
Inhibitors (-) in Psychromonas sp. SP041: no inhibition with ATP concentrations up to 0.5 mM [Williamson 2014a]; NaCl (NaCl concentrations above 100 mM have an inhibitory effect) [Williamson 2014a]
KM in Psychromonas sp. SP041: 0.000124 mM for (nicked double-stranded DNA)n (at 30°C, pH not specified in the publication) [Williamson 2014a]; 0.0038 mM for ATP (at 30°C, pH not specified in the publication) [Williamson 2014a]
kcat in Psychromonas sp. SP041: 0.05 s-1 for (nicked double-stranded DNA)n (at 30°C, pH not specified in the publication) [Williamson 2014a]
Crystal structure in Psychromonas sp. SP041: hanging drop vapor diffusion method, using 0.1 M HEPES pH 7.4, 1.6-1.9 M ammonium sulfate [Williamson 2014a]
Cloning in Psychromonas sp. SP041: expressed in Escherichia coli BL21(DE3)Star cells [Williamson 2014a]

Enzyme: EC 6.5.1.1: DNA ligase (ATP).
Protein in Aeropyrum pernix: lig (Q9YD18) (the ApeLig gene is originally annotated as a protein of 619 amino acids, with a calculated mass of 69196.2 Da. Later it was reannotated as a protein of 602 amino acids (67747.6 Da), in which 17 amino acids are truncated from the N-terminus of the originally annotated protein. The UniProt-number refers to the 602 amino acid protein) [Kiyonari 2007, Jeon 2003]
Names used in Aeropyrum pernix: APE1094 [Kiyonari 2007, Jeon 2003]; ApeLig [Kiyonari 2007]
Protein in Neisseria meningitidis: studied in [Magnet 2004, Williamson 2016]
Names used in Neisseria meningitidis: ADL [Magnet 2004]; ATP-dependent DNA ligase [Magnet 2004]; b-ADL [Williamson 2016]; bacterial ATP-dependent DNA ligase [Williamson 2016]; Lig E [Williamson 2016]
Protein in Methanothermobacter thermautotrophicus: lig (Q50566) [Sriskanda 2000]
Names used in Methanothermobacter thermautotrophicus: Mth ligase [Sriskanda 2000]
Protein in Thermococcus sp.: lig (C0LJI8) [Smagin 2008, Bezsudnova 2009, Thermococcus sp.Petrova 2012]; studied in [Tanabe 2012]
Names used in Thermococcus sp.: DNA ligase [Smagin 2008, Thermococcus sp.Petrova 2012, Tanabe 2012]; LigTh1519 [Smagin 2008, Thermococcus sp.Petrova 2012]; ATP-dependent DNA ligase [Bezsudnova 2009]
Protein in Crithidia fasciculata: studied in [Brown 1992, Sinha 2006]; LIG k alpha (Q53E04) [Sinha 2004]
Names used in Crithidia fasciculata: LIG k alpha [Sinha 2006]; Lig K protein [Sinha 2004]
Protein in Saccharolobus shibatae: lig (Q9P9K9) [Lai 2002]
Protein in Paramecium bursaria chlorella virus: A544R (O41026) [Samai 2012]
Names used in Paramecium bursaria chlorella virus: ChVLig [Samai 2012]; DNA ligase [Samai 2012]
Protein in Saccharolobus solfataricus: studied in [Pascal 2008]; lig (Q980T8) [Pascal 2006, Cannone 2015]
Names used in Saccharolobus solfataricus: DNA ligase [Pascal 2008]; ssLig [Pascal 2006]; SSO0189 (locus name) [Pascal 2006]; ATP-dependent DNA ligase 1 [Cannone 2015]; LIG1 [Cannone 2015]; ligase 1 [Cannone 2015]
Protein in Plasmodium falciparum: studied in [Buguliskis 2007]
Names used in Plasmodium falciparum: DNA ligase I [Buguliskis 2007]; PfLigI [Buguliskis 2007]
Protein in Deinococcus radiodurans: studied in [Le 2008, Kota 2010]
Names used in Deinococcus radiodurans: ATP-dependent DNA ligase [Le 2008]; LigB [Le 2008, Kota 2010]; ATP-type DNA repair ligase [Kota 2010]; drB0100 [Kota 2010]
Protein in Enterobacteria phage T3: studied in [Cai 2004]
Protein in Hyperthermus butylicus: studied in [Kim 2013]
Names used in Hyperthermus butylicus: Hbu DNA ligase [Kim 2013]
Protein in Psychromonas sp. SP041: A0A0A6YVN6 [Williamson 2014a]
Names used in Psychromonas sp. SP041: ADL [Williamson 2014a]; ATP-dependent DNA ligase [Williamson 2014a]

References:
[Brown 1992] Brown, G.W.; Ray, D.S. Purification and characterization of DNA ligase I from the trypanosomatid Crithidia fasciculata (1992), Nucleic Acids Res., 20, 3905-3910.
[Magnet 2004] Magnet, S.; Blanchard, J.S. Mechanistic and kinetic study of the ATP-dependent DNA ligase of Neisseria meningitidis (2004), Biochemistry, 43, 710-717.
[Lai 2002] Lai, X.; Shao, H.; Hao, F.; Huang, L. Biochemical characterization of an ATP-dependent DNA ligase from the hyperthermophilic crenarchaeon Sulfolobus shibatae (2002), Extremophiles, 6, 469-477.
[Sriskanda 2000] Sriskanda, V.; Kelman, Z.; Hurwitz, J.; Shuman, S. Characterization of an ATP-dependent DNA ligase from the thermophilic archaeon Methanobacterium thermoautotrophicum (2000), Nucleic Acids Res., 28, 2221-2228.
[Sinha 2006] Sinha, K.M.; Hines, J.C.; Ray, D.S. Cell cycle-dependent localization and properties of a second mitochondrial DNA ligase in Crithidia fasciculata (2006), Eukaryot. Cell, 5, 54-61.
[Cai 2004] Cai, L.; Hu, C.; Shen, S.; Wang, W.; Huang, W. Characterization of bacteriophage T3 DNA ligase (2004), J. Biochem., 135, 397-403.
[Sinha 2004] Sinha, K.M.; Hines, J.C.; Downey, N.; Ray, D.S. Mitochondrial DNA ligase in Crithidia fasciculata (2004), Proc. Natl. Acad. Sci. USA, 101, 4361-4366.
[Buguliskis 2007] Buguliskis, J.S.; Casta, L.J.; Butz, C.E.; Matsumoto, Y.; Taraschi, T.F. Expression and biochemical characterization of Plasmodium falciparum DNA ligase I (2007), Mol. Biochem. Parasitol., 155, 128-137.
[Smagin 2008] Smagin, V.A.; Mardanov, A.V.; Bonch-Osmolovskaya, E.A.; Ravin, N.V. Isolation and characteristics of new thermostable DNA ligase from archaea of the genus Thermococcus (2008), Appl. Biochem. Microbiol., 44, 473-477.
[Pascal 2008] Pascal, J.M. DNA and RNA ligases: structural variations and shared mechanisms (2008), Curr. Opin. Struct. Biol., 18, 96-105.
[Le 2008] Le, D.; Hua, X.; Huang, L.; Gao, G.; Lu, H.; Xu, Z.; Tian, B.; Hua, Y. Biochemical characterization of two DNA ligases from Deinococcus radiodurans (2008), Protein Pept. Lett., 15, 600-605.
[Bezsudnova 2009] Bezsudnova, E.Y.; Kovalchuk, M.V.; Mardanov, A.V.; Poliakov, K.M.; Popov, V.O.; Ravin, N.V.; Skryabin, K.G.; Smagin, V.A.; Stekhanova, T.N.; Tikhonova, T.V. Overexpression, purification and crystallization of a thermostable DNA ligase from the archaeon Thermococcus sp. 1519 (2009), Acta Crystallogr. Sect. F, 65, 368-371.
[Kota 2010] Kota, S.; Kamble, V.A.; Rajpurohit, Y.S.; Misra, H.S. ATP-type DNA ligase requires other proteins for its activity in vitro and its operon components for radiation resistance in Deinococcus radiodurans in vivo (2010), Biochem. Cell Biol., 88, 783-790.
[Pascal 2006] Pascal, J.M.; Tsodikov, O.V.; Hura, G.L.; Song, W.; Cotner, E.A.; Classen, S.; Tomkinson, A.E.; Tainer, J.A.; Ellenberger, T. A flexible interface between DNA ligase and PCNA supports conformational switching and efficient ligation of DNA (2006), Mol. Cell., 24, 279-291.
[Thermococcus sp.Petrova 2012] Thermococcus sp.Petrova, T.; Bezsudnova, E.Y.; Boyko, K.M.; Mardanov, A.V.; Polyakov, K.M.; Volkov, V.V.; Kozin, M.; Ravin, N.V.; Shabalin, I.G.; Skryabin, K.G.; Stekhanova, T.N.; Kovalchuk, M.V.; Popov, V.O. ATP-dependent DNA ligase from Thermococcus sp. 1519 displays a new arrangement of the OB-fold domain (2012), Acta Crystallogr. Sect. F, 68, 1440-1447.
[Tanabe 2012] Tanabe, M.; Ishino, S.; Yohda, M.; Morikawa, K.; Ishino, Y.; Nishida, H. Structure-based mutational study of an archaeal DNA ligase towards improvement of ligation activity (2012), ChemBioChem, 13, 2575-2582.
[Kiyonari 2007] Kiyonari, S.; Kamigochi, T.; Ishino, Y. A single amino acid substitution in the DNA-binding domain of Aeropyrum pernix DNA ligase impairs its interaction with proliferating cell nuclear antigen (2007), Extremophiles, 11, 675-684.
[Kim 2013] Kim, J.H.; Lee, K.K.; Sun, Y.; Seo, G.J.; Cho, S.S.; Kwon, S.H.; Kwon, S.T. Broad nucleotide cofactor specificity of DNA ligase from the hyperthermophilic crenarchaeon Hyperthermus butylicus and its evolutionary significance (2013), Extremophiles, 17, 515-522.
[Jeon 2003] Jeon, S.J.; Ishikawa, K. A novel ADP-dependent DNA ligase from Aeropyrum pernix K1 (2003), FEBS Lett., 550, 69-73.
[Samai 2012] Samai, P.; Shuman, S. Kinetic analysis of DNA strand joining by Chlorella virus DNA ligase and the role of nucleotidyltransferase motif VI in ligase adenylylation (2012), J. Biol. Chem., 287, 28609-28618.
[Williamson 2014a] Williamson, A.; Rothweiler, U.; Leiros, H.K. Enzyme-adenylate structure of a bacterial ATP-dependent DNA ligase with a minimized DNA-binding surface (2014), Acta Crystallogr. Sect. D, 70, 3043-3056 .
[Cannone 2015] Cannone, G.; Xu, Y.; Beattie, T.; Bell, S.; Spagnolo, L. The architecture of an Okazaki fragment-processing holoenzyme from the archaeon Sulfolobus solfataricus (2015), Biochem. J., 465, 239-245 .
[Williamson 2016] Williamson, A.; Hjerde, E.; Kahlke, T. Analysis of the distribution and evolution of the ATP-dependent DNA ligases of bacteria delineates a distinct phylogenetic group Lig E (2016), Mol. Microbiol., 99, 274-290 .